GM1 + H2O <=> GM2 + D-Galactose
KEGG reaction R06010

Equation
GM1 + H2O <=> GM2 + D-Galactose

Compounds
H2O (C00001, H2O)
D-Galactose (C00124, C6H12O6)

Pathways
Glycosphingolipid biosynthesis - ganglio series (map00604)
Metabolic pathways (map01100)

Enzymes
beta-galactosidase (EC 3.2.1.23)

Orthologs
beta-galactosidase (GLB1, ELNR1, K12309): human GLB1; Arabidopsis BGAL17, BGAL2

Comment
Same as: R04633

Cross-references
RHEA: 48051
